Organism: Pectobacterium atrosepticum (strain SCRI 1043 / ATCC BAA-672) (Erwinia carotovora subsp. atroseptica)

Sub-pathway: phosphatidylethanolamine from CDP-diacylglycerol
Step 2 of 2: Phosphatidylserine decarboxylase proenzyme, gene psd (ECA3966), UniProt Q6D035, EC 4.1.1.65
  a 1,2-diacyl-sn-glycero-3-phospho-L-serine + H(+) = a 1,2-diacyl-sn-glycero-3-phosphoethanolamine + CO2 [RHEA:20828]
  Cofactors: pyruvate
  Location: Cell membrane; Peripheral membrane protein
  Evidence for the pathway: by sequence model

Pathway: phosphatidylethanolamine biosynthesis (phospholipid metabolism) in Pectobacterium atrosepticum (strain SCRI 1043 / ATCC BAA-672) (Erwinia carotovora subsp. atroseptica).
